A compound

## Properties
Formula: C24H40O
Exact mass: 344.3079
Mol weight: 344.5738

This compound is 3beta-Cyclopentyl-5alpha-androstan-17beta-ol.
KEGG compound C14979

## Cross-references
PubChem: 17395977
ChEBI: 79503
NIKKAJI: J2.791.430F
